Richards2016 - Genome-scale metabolic reconstruction of Methanococcus maripaludis (iMR539) (BioModels BIOMD0000001099): De Novo Purine Biosynthesis
Organism: Methanococcus maripaludis
13 reactions and 13 genes.

reaction | equation | compartment | EC | gene rule | PMID
rxn00832[c0]: IMP 1,2-hydrolase (decyclizing) | H2O + IMP ⇌ FAICAR | cytosol | 3.5.4.10 | MMP1373 or MMP1310 | -
FH4MPTAf: Formyl-H4MPT AICAR Formyltransferase | AICAR + 5-Formyl-H4MPT ⇌ H4MPT + FAICAR | cytosol | - | - | -
rxn00800[c0]: N6-(1,2-Dicarboxyethyl)AMP AMP-lyase | Adenylosuccinate ⇌ Fumarate + AMP | cytosol | 4.3.2.2 | MMP0971 | -
rxn03136[c0]: 1-(5'-Phosphoribosyl)-5-amino-4-(N-succinocarboxamide)-imidazole | SAICAR ⇌ Fumarate + AICAR | cytosol | 4.3.2.2 | MMP0971 | -
rxn00770[c0]: ATP:D-ribose-5-phosphate pyrophosphotransferase | ATP + ribose-5-phosphate ⇌ AMP + PRPP | cytosol | 2.7.6.1 | MMP0410 | -
rxn00790[c0]: 5-Phosphoribosylamine:pyrophosphate phosphoribosyltransferase | H2O + L-Glutamine + PRPP → PPi + L-Glutamate + 5-Phosphoribosylamine | cytosol | 2.4.2.14 | MMP1146 | -
rxn02895[c0]: 5-Phospho-D-ribosylamine:glycine ligase (ADP-forming) | ATP + Glycine + 5-Phosphoribosylamine → H+ + Phosphate + ADP + GAR | cytosol | 6.3.4.13 | MMP0392 | -
rxn04783[c0]: glycinamide ribonucleotide transformylase | Formate + ATP + GAR → H+ + Phosphate + ADP + N-Formyl-GAR | cytosol | 2.1.2.- | MMP0123 | -
rxn03084[c0]: 5'-Phosphoribosylformylglycinamide:L-glutamine amido-ligase | H2O + ATP + L-Glutamine + N-Formyl-GAR → H+ + Phosphate + ADP + 5'-Phosphoribosylformylglycinamidine + L-Glutamate | cytosol | 6.3.5.3 | MMP0178 or MMP0179 | -
rxn02937[c0]: 2-(Formamido)-N1-(5-phosphoribosyl)acetamidine cyclo-ligase | ATP + 5'-Phosphoribosylformylglycinamidine ⇌ H+ + Phosphate + ADP + AIR | cytosol | 6.3.3.1 | MMP1254 or MMP0882 | -
rxn05229[c0]: NCAIR synthetase and NCAIR mutase | ATP + AIR + H2CO3 → H+ + Phosphate + 5'-Phosphoribosyl-4-carboxy-5-aminoimidazole + ADP | cytosol | - | MMP0282 | -
rxn03147[c0]: 1-(5-Phosphoribosyl)-5-amino-4-carboxyimidazole:L-aspartate ligase | 5'-Phosphoribosyl-4-carboxy-5-aminoimidazole + ATP + L-Aspartate ⇌ 2 H+ + Phosphate + ADP + SAICAR | cytosol | 6.3.2.6 | MMP0540 | -
rxn02938[c0]: 1-(5-Phospho-D-ribosyl)-5-amino-4-imidazolecarboxylate carboxy-lyase | H+ + 5'-Phosphoribosyl-4-carboxy-5-aminoimidazole → CO2 + AIR | cytosol | 4.1.1.21 | MMP0282 | -